Pathway: pyridoxine 5'-phosphate biosynthesis
Organism: Dictyostelium discoideum (Social amoeba)

Class: Cofactor biosynthesis

Sub-pathway: pyridoxine 5'-phosphate from D-erythrose 4-phosphate
Step 3 of 5: Probable phosphoserine aminotransferase, gene serC, UniProt Q55CQ6, EC 2.6.1.52
  O-phospho-L-serine + 2-oxoglutarate = 3-phosphooxypyruvate + L-glutamate [RHEA:14329]
  4-(phosphooxy)-L-threonine + 2-oxoglutarate = (R)-3-hydroxy-2-oxo-4-phosphooxybutanoate + L-glutamate [RHEA:16573]
  Cofactors: pyridoxal 5'-phosphate
